EC 3.7.1.7: beta-diketone hydrolase (BRENDA)
Reaction: Nonane-4,6-dione + H2O = Pentan-2-one + Butanoate
Class: Hydrolases > Acting on carbon-carbon bonds > In ketonic substances
Synonyms: ABDH, Alr4455 protein, beta-diketone hydrolase, OPH, OPH hydrolase, oxidized polyvinyl alcohol hydrolase, oxidized PVA hydrolase, poly(vinyl alcohol) (PVA)-degrading enzyme, pOPH, PVA-degrading enzyme, PVAase, sOPH

Sakai, K.; Hamada, N.; Watanabe, Y. Degradation mechanism of poly(vinyl alcohol) by successive reactions of secondary alcohol oxidase and beta-diketone hydrolase from Pseudomonas sp. (1986), Agric. Biol. Chem., 50, 989-996.
Organisms: Pseudomonas sp., Pseudomonas sp. VM15C, Pseudomonas sp. O-3
Protein: VM15C [Pseudomonas sp., Pseudomonas sp. VM15C]
Substrates and products: 1-phenyl-1,3-butanedione + H2O -> acetic acid + acetophenone [Pseudomonas sp.]; 1-phenyl-2,4-butanedione + H2O -> acetic acid + 1-phenyl-2-propanone [Pseudomonas sp.]; 2,4-hexanedione + H2O -> acetic acid + 2-butanone [Pseudomonas sp., Pseudomonas sp. O-3, Pseudomonas sp. VM15C]; 2,4-nonanedione + H2O -> acetic acid + 2-heptanone [Pseudomonas sp.]; 2,4-pentanedione + H2O -> acetic acid + acetone [Pseudomonas sp., Pseudomonas sp. O-3, Pseudomonas sp. VM15C]; 3,5-heptanedione + H2O -> propionic acid + 2-butanone [Pseudomonas sp., Pseudomonas sp. O-3, Pseudomonas sp. VM15C]; 3,5-nonanedione + H2O -> propionic acid + 2-hexanone [Pseudomonas sp.]; 5,7-dodecanedione + H2O -> valeric acid + 2-hexanone [Pseudomonas sp.]; 6,8-tridecanedione + H2O -> caproic acid + 2-heptanone [Pseudomonas sp.]; 6-methyl-2,4-heptanedione + H2O -> acetic acid + 4-methyl-2-pentanone [Pseudomonas sp., Pseudomonas sp. O-3, Pseudomonas sp. VM15C]; polyvinyl alcohol + H2O -> carboxylic acid + methyl ketone [Pseudomonas sp., Pseudomonas sp. O-3, Pseudomonas sp. VM15C]

Sakai, K.; Hamada, N.; Watanabe, Y. A new enzyme, beta-diketone hydrolase, a component of a poly(vinyl alcohol)-degrading enzyme preparation (1985), Agric. Biol. Chem., 49, 1901-1902.
Organisms: Pseudomonas sp., Pseudomonas sp. VM15C
Protein: VM15C [Pseudomonas sp., Pseudomonas sp. VM15C]
Substrates and products: 4,6-nonanedione + H2O -> butyric acid + 2-pentanone [Pseudomonas sp., Pseudomonas sp. VM15C]

Shimao, M.; Tamogami, T.; Kishida, S.; Harayama, S. The gene pvaB encodes oxidized polyvinyl alcohol hydrolase of Pseudomonas sp. strain VM15C and forms an operon with the polyvinyl alcohol dehydrogenase gene pvaA (2000), Microbiology, 146, 649-657.
Organisms: Pseudomonas sp., Pseudomonas sp. VM15C
Protein: VM15C [Pseudomonas sp., Pseudomonas sp. VM15C]
Reaction and mechanism: nonane-4,6-dione + H2O = pentan-2-one + butanoate (putative serine hydrolase) [Pseudomonas sp.]
Substrates and products: 4,6-nonanedione + H2O -> butyric acid + 2-pentanone [Pseudomonas sp., Pseudomonas sp. VM15C]; polyvinyl alcohol + H2O -> carboxylic acid + methyl ketone [Pseudomonas sp., Pseudomonas sp. VM15C]
Inhibitors (-): PMSF (sugggesting that the enzyme is a serine hydrolase) [Pseudomonas sp.]
Specific activity: 0.33 µmol/min/mg (4,6-nonandione as substrate) [Pseudomonas sp.]; 1.65 µmol/min/mg (oxidized polyvinyl alcohol as substrate) [Pseudomonas sp.]
Localisation: membrane (specific activity in membrane fraction is several times higher than that of soluble fraction) [Pseudomonas sp.]
Subunits: monomer (expressed in Escherichia coli) [Pseudomonas sp.]
Molecular weight: 40610 Da (deduced from amino acid sequence) [Pseudomonas sp.]
Cloning: expressed in Escherichia coli [Pseudomonas sp.]

Grogan, G. Emergent mechanistic diversity of enzyme-catalysed beta-diketone cleavage (2005), Biochem. J., 388, 721-730.
Organisms: Pseudomonas sp., Pseudomonas sp. VM15C
Substrates and products: 4,6-nonanedione + H2O -> butyric acid + 2-pentanone [Pseudomonas sp., Pseudomonas sp. VM15C]; no activity towards pentane-2,4-dione [Pseudomonas sp., Pseudomonas sp. VM15C]
Inhibitors (-): PMSF (completely inhibits) [Pseudomonas sp.]
Molecular weight: 40000 Da [Pseudomonas sp.]
Names used: OPH hydrolase [Pseudomonas sp.]; oxidized polyvinyl alcohol hydrolase [Pseudomonas sp.]

Klomklang, W.; Tani, A.; Kimbara, K.; Mamoto, R.; Ueda, T.; Shimao, M.; Kawai, F. Biochemical and molecular characterization of a periplasmic hydrolase for oxidized polyvinyl alcohol from Sphingomonas sp. strain 113P3 (2005), Microbiology, 151, 1255-1262.
Organisms: Sphingomonas sp., Sphingomonas sp. 113P3
Substrates and products: no activity on monoketones, diketones and esters [Sphingomonas sp., Sphingomonas sp. 113P3]; oxidized polyvinyl alcohol + H2O -> ? [Sphingomonas sp., Sphingomonas sp. 113P3]; p-nitrophenyl acetate + H2O -> ? [Sphingomonas sp., Sphingomonas sp. 113P3]
Metals and ions: Fe3+ (slightly activates) [Sphingomonas sp.]; Mg2+ (slightly activates) [Sphingomonas sp.]
Inhibitors (-): Hg2+ (appreciably inhibits) [Sphingomonas sp.]; not inhibited by chelating agents, thiol agents and inhibitors of the respiratory chain [Sphingomonas sp.]; PMSF (1 mM strongly inhibits) [Sphingomonas sp.]; Zn2+ (appreciably inhibits) [Sphingomonas sp.]
KM: 0.2 mM for Oxidized polyvinyl alcohol [Sphingomonas sp.]; 0.3 mM for p-nitrophenyl acetate [Sphingomonas sp.]
Specific activity: 0.1 µmol/min/mg (with oxidized polyvinyl alcohol as substrate) [Sphingomonas sp.]; 2.6 µmol/min/mg (with p-nitrophenyl acetate as substrate) [Sphingomonas sp.]
Localisation: periplasm [Sphingomonas sp.]
Subunits: homodimer (2 * 35000, SDS-PAGE) [Sphingomonas sp.]
Molecular weight: 35000 Da (2 * 35000, SDS-PAGE) [Sphingomonas sp.]; 70000 Da (gel filtration) [Sphingomonas sp.]
pH optimum: 8 [Sphingomonas sp.]
Temperature optimum: 37 °C [Sphingomonas sp.]
pH stability: 6.5-8.5 (50 mM sodium phosphate or Tris/HCl buffer) [Sphingomonas sp.]
Thermal stability: 30 °C (stable for 30 min, 50 mM Tris/HCl buffer, pH 8.0) [Sphingomonas sp.]
Cloning: expression in Escherichia coli under the control of the lac promoter [Sphingomonas sp.]
Purification: to homogeneity, 5-9fold, gel filtration [Sphingomonas sp.]
Application: molecular biology (exhibits 63% identity with OPH of Pseudomonas sp. strain VM15C and 29-32% identity with the polyhydroxybutyrate depolymerases from Mesorhizobium loti, Rhizobium sp. and Sinorhizobium meliloti) [Sphingomonas sp.]
Names used: OPH [Sphingomonas sp.]; oxidized polyvinyl alcohol hydrolase [Sphingomonas sp.]

Bennett, J.P.; Whittingham, J.L.; Brzozowski, A.M.; Leonard, P.M.; Grogan, G. Structural characterization of a beta-diketone hydrolase from the cyanobacterium Anabaena sp. PCC 7120 in native and product-bound forms, a coenzyme A-independent member of the crotonase suprafamily (2007), Biochemistry, 46, 137-144.
Organisms: Nostoc sp. PCC 7120 = FACHB-418
Protein: Q8YNV6
Natural substrates and products: nonane-4,6-dione + H2O -> pentan-2-one + butanoate
Substrates and products: bicyclo[2.2.2]octane-2,6-dione + H2O -> [(S)-3-oxocyclohexyl]acetic acid (desymmetrization of bicyclo[2.2.2]octane-2,6-dione)
KM: 0.0000044 mM for bicyclo[2.2.2]octane-2,6-dione
kcat: 0.16 s-1 for bicyclo[2.2.2]octane-2,6-dione
Subunits: homohexamer
Molecular weight: 28800 Da (predicted molecular mass); 30000 Da (determined by SDS-PAGE)
pH optimum: 7 (retro-Claisenase activity assay)
Crystal structure: the structure of beta-diketone hydrolase is determined to a resolution of 1.5 A in both native and ligand-bound forms
Cloning: into the pETYSBLIC vector for expression in Escherichia coli BL21DE3 cells
Purification: using a nickel affinity HiTRAP agarose column and a S200 16/60 Sephadex column
Names used: ABDH; Alr4455 protein; beta-diketone hydrolase

Yang, Y.; Zhang, D.; Liu, S.; Jia, D.; Du, G.; Chen, J. Expression and fermentation optimization of oxidized polyvinyl alcohol hydrolase in E. coli (2012), J. Ind. Microbiol. Biotechnol., 39, 99-104.
Organisms: Sphingopyxis sp.
Substrates and products: 4-nitrophenyl acetate + H2O -> 4-nitrophenol + acetate
Function: metabolism (oxidized polyvinyl alcohol hydrolase is a key enzyme in the degradation of polyvinyl alcohol)
Subunits: x * 35000, recombinant OPH, SDS-PAGE
Molecular weight: 35000 Da (x * 35000, recombinant OPH, SDS-PAGE)
pH optimum: 6 (assay at)
Temperature optimum: 37 °C (assay at)
Cloning: expression of the OPH gene lacking the sequence encoding the original signal peptide in Escherichia coli strain BL21 (DE3), the recombinant enzyme is secreted, productivity of recombinant OPH reaches 565.95 U/L/h without and 733.17 U/L/h in presence of 200 mM glycine. Subcloning in Escherichia coli strain JM109. Therecombinant extracellular enzyme inhibits growth of Escherichia coli cells
Application: industry (oxidized polyvinyl alcohol hydrolase, OPH, is a key enzyme in the degradation of PVA and might have a great potential for application in textile desizing processes)
Names used: OPH; oxidized polyvinyl alcohol hydrolase; oxidized PVA hydrolase

Li, M.; Zhang, D.; Du, G.; Chen, J. Enhancement of PVA-degrading enzyme production by the application of pH control strategy (2012), J. Microbiol. Biotechnol., 22, 220-225.
Organisms: Pseudomonas sp., Pseudomonas sp. 113P3, Pseudomonas sp. VM15C
Protein: isolated from PVA-rich soil, which was sampled at Pacific Textile Co., Jiangsu Province, China [Pseudomonas sp., Pseudomonas sp. 113P3, Pseudomonas sp. VM15C]
Natural substrates and products: polyvinyl alcohol + H2O -> ? [Pseudomonas sp., Pseudomonas sp. 113P3, Pseudomonas sp. VM15C]
Source tissue: cell culture (batch cultivation of a mixed culture at different pH values, Pseudomonas sp. OPH is most active, 2.11 U/ml, and stable at pH values between pH 6.0 and pH 7.0, highest production rate at pH 7.0 with 44.2 U/g/h, two-stage pH control strategy, overview) [Pseudomonas sp.]; cell culture (batch cultivation of a mixed culture at different pH values, Pseudomonas sp. OPH is most active, 2.11 U/ml, and stable at pH values between pH 6.0 and pH 7.0, two-stage pH control strategy, overview) [Pseudomonas sp.]
pH optimum: 7 [Pseudomonas sp.]; 7.2-7.6 [Pseudomonas sp.]
Temperature optimum: 30 °C (assay at) [Pseudomonas sp.]
Names used: OPH [Pseudomonas sp.]; poly(vinyl alcohol) (PVA)-degrading enzyme [Pseudomonas sp.]; PVA-degrading enzyme [Pseudomonas sp.]; PVAase [Pseudomonas sp.]

Yang, Y.; Ko, T.P.; Liu, L.; Li, J.; Huang, C.H.; Chen, J.; Guo, R.T.; Du, G. Roles of tryptophan residue and disulfide bond in the variable lid region of oxidized polyvinyl alcohol hydrolase (2014), Biochem. Biophys. Res. Commun., 452, 509-514.
Organisms: Pseudomonas sp., Pseudomonas sp. VM15C, Sphingopyxis sp.
Protein: pvaB (Q9LCQ7) [Pseudomonas sp., Pseudomonas sp. VM15C]; oph (Q588Z2) (gene oph) [Sphingopyxis sp.]
Natural substrates and products: the enzyme catalyzes the cleavage of C-C bond in beta-diketone [Pseudomonas sp., Sphingopyxis sp., Pseudomonas sp. VM15C]; oxidized polyvinyl alcohol + H2O -> ? [Pseudomonas sp., Sphingopyxis sp., Pseudomonas sp. VM15C]
Substrates and products: the enzyme shows lipase activity with 4-nitrophenyl esters as the substrates. The wild-type enzyme shows increased Km and decreased kcat/Km with the acyl chain length [Sphingopyxis sp.]; the enzyme shows lipase activity with 4-nitrophenyl esters as the substrates. The wild-type enzyme shows increased Km and decreased kcat/Km with the acyl chain length, and the mutants show reduced kcat/Km for 4-nitrophenyl acetate, indicating the importance of Trp255 in sequestering the active site from solvent. The significantly lower activity for 4-nitrophenyl butyrate can be a result of product inhibition [Pseudomonas sp., Pseudomonas sp. VM15C]
KM: Michaelis-Menten kinetics of the wild-type enzyme with 4-nitrophenyl fatty acid (C2-C16) substrates, overview [Sphingopyxis sp.]; Michaelis-Menten kinetics of wild-type and mutant enzymes with 4-nitrophenyl fatty acid (C2-C16) substrates, overview [Pseudomonas sp.]
Function: evolution (the enzyme belongs to the alpha/beta-hydrolase family and contains a unique lid region that covers the active site) [Pseudomonas sp., Sphingopyxis sp.]; roles of tryptophan residue and disulfide bond in the variable lid region of oxidized polyvinyl alcohol hydrolase, the lid is the most variable region of the enzyme. The disulfide bond formation of Cys257/267 is important for the activity of pOPH [Pseudomonas sp.]; roles of tryptophan residue and disulfide bond in the variable lid region of oxidized polyvinyl alcohol hydrolase, the lid is the most variable region of the enzyme. The disulfide bond formation of Cys257/267 is not essential for sOPH, which has a shorter lid structure [Sphingopyxis sp.]; physiological function (the enzyme is involved in degradation of polyvinyl alcohol) [Pseudomonas sp., Sphingopyxis sp.]
Variants: C241A/C248A (site-directed mutagenesis, the mutant shows unaltered activity compared to the wild-type enzyme) [Sphingopyxis sp.]; the mutants show reduced kcat/Km for 4-nitrophenyl acetate, indicating the importance of Trp255 in sequestering the active site from solvent. The significantly lower activity for 4-nitrophenyl butyrate can be a result of product inhibition. The mutant activity is retained with 4-nitrophenyl caprylate and 4-nitrophenyl laurate as the substrates, reflecting the amphipathic nature of the cleft [Pseudomonas sp.]; S172A (site-directed mutagenesis, the mutant shows 20% activity compared to the wild-type enzyme) [Pseudomonas sp.]; S172C (site-directed mutagenesis) [Pseudomonas sp.]; W255A (site-directed mutagenesis) [Pseudomonas sp.]; W255F (site-directed mutagenesis) [Pseudomonas sp.]; W255Y (site-directed mutagenesis) [Pseudomonas sp.]
pH optimum: 8 (assay at) [Pseudomonas sp., Sphingopyxis sp.]
Temperature optimum: 37 °C (assay at) [Pseudomonas sp., Sphingopyxis sp.]
Crystal structure: purified recombinant detagged wild-type enzyme and mutants S172A and S172C, free and in complexes with PEG, butyrate, or DMSO, respectively, by sitting drop method using 30% PEG 5000 MME, 0.1 M MES pH 6.5. and 0.2 M (NH4)2SO4 for the wild-type, and 0.1 M tri-sodium citrate, pH 5.6, 30% w/v PEG 4000, and 0.3% w/v n-octyl-beta-D-glucoside for the mutants, X-ray diffraction structure determination and analysis at 1.49-2.10 A resolution, molecular replacement [Pseudomonas sp.]
Cloning: gene oph, recombinant expression of His-tagged wild-type and mutant enzymes in Escherichia coli strain BL21(DE3) [Sphingopyxis sp.]; recombinant expression of His-tagged wild-type and mutant enzymes in Escherichia coli strain BL21 trxB (DE3) [Pseudomonas sp.]
Purification: recombinant His-tagged wild-type and mutant enzymes from Escherichia coli strain BL21 trxB (DE3) by nickel affinity chromatography and digestion by TEV protease to remove the His-tagged thioredoxin, followed by a second nickel affinity chromatography, and anion exchange chromatography and ultrafiltration [Pseudomonas sp.]; recombinant His-tagged wild-type and mutant enzymes from Escherichia coli strain BL21(DE3) by nickel affinity chromatography [Sphingopyxis sp.]
Names used: OPH [Pseudomonas sp., Sphingopyxis sp.]; oxidized polyvinyl alcohol hydrolase [Pseudomonas sp., Sphingopyxis sp.]; oxidized PVA hydrolase [Pseudomonas sp., Sphingopyxis sp.]; pOPH [Pseudomonas sp.]; sOPH [Sphingopyxis sp.]

Yang, Y.; Liu, L.; Li, J.; Du, G.; Chen, J. Biochemical characterization and high-level production of oxidized polyvinyl alcohol hydrolase from Sphingopyxis sp. 113P3 expressed in methylotrophic Pichia pastoris (2014), Bioprocess Biosyst. Eng., 37, 777-782.
Organisms: Sphingopyxis sp.
Protein: oph (Q588Z2) (gene oph)
Natural substrates and products: oxidized polyvinyl alcohol + H2O -> ?
Metals and ions: Mn2+ (stimulates the enzyme at 1 mM)
Inhibitors (-): Ba2+ (slight inhibition at 1 mM); Ca2+ (slight inhibition at 1 mM); Co2+ (slight inhibition at 1 mM); Cr2+ (moderate inhibition at 1 mM); Cu2+ (slight inhibition at 1 mM); Fe2+ (moderate inhibition at 1 mM); Hg2+ (strong inhibition at 1 mM); phenylmethanesulfonyl fluoride (strong inhibition); Sn2+ (slight inhibition at 1 mM)
KM: Michaelis-Menten kinetics of the recombinant enzyme with 4-nitrophenyl acetate as substrate
Specific activity: 598 µmol/min/mg (purified recombinant enzyme, substrate 4-nitrophenyl acetate, pH 8.0, 45°C)
Function: physiological function (the enzyme is involved in degradation of polyvinyl alcohol)
pH optimum: 8 (recombinant enzyme)
Temperature optimum: 45 °C (recombinant enzyme)
pH stability: 5-8.5 (recombinant enzyme, stable at, over 90% activity remaning after 12 h, beyond this pH range, the OPH activity half-life is less than 1 h)
Thermal stability: 45 °C (recombinant enzyme, stable up to); 47.5 °C (recombinant enzyme, half-life is 5 h)
Cloning: gene oph, recombinant methano-inducible expression of the enzyme, ligated into the pPIC9K vector behind the alpha-factor signal sequence, in Pichia pastoris strain GS115
Purification: recombinant enzyme 1-67fold from Pichia pastoris strain GS115 culture supernatant by ultrafiltration, and hydrophobic interaction and cation exchange chromatography
Application: industry (the improved catalytic efficiency of OPH expressed in recombinant Pichia pastoris makes it favorable for industrial applications)
Names used: OPH; oxidized polyvinyl alcohol hydrolase

Yang, Y.; Ko, T.P.; Liu, L.; Li, J.; Huang, C.H.; Chan, H.C.; Ren, F.; Jia, D.; Wang, A.H.; Guo, R.T.; Chen, J.; Du, G. Structural insights into enzymatic degradation of oxidized polyvinyl alcohol (2014), ChemBioChem, 15, 1882-1886.
Organisms: Pseudomonas sp., Pseudomonas sp. VM15C, Sphingopyxis sp.
Protein: pvaB (Q9LCQ7) [Pseudomonas sp., Pseudomonas sp. VM15C]; oph (Q588Z2) (gene oph) [Sphingopyxis sp.]
Reaction and mechanism: nonane-4,6-dione + H2O = pentan-2-one + butanoate (reaction mechanism, the reaction catalyzed by OPH is typical of alpha/beta-hydrolases, except that the cleaved bond is between two carbon atoms. Here electron delocalization seems to play an essential role. Upon C-C bond breaking, the negative charge on CO1' is probably stabilized by hydrogen bonds to the backbone NH of Ser66 and Val67, thus forming a second oxyanion hole. This anion-binding beta3-alpha1 loop might promote spontaneous oxidation of Cys172 to a sulfonate) [Pseudomonas sp., Sphingopyxis sp.]
Natural substrates and products: oxidized polyvinyl alcohol + H2O -> ? [Pseudomonas sp., Sphingopyxis sp., Pseudomonas sp. VM15C]
Function: evolution (the enzyme belongs to the alpha/beta-hydrolase family and contains a unique lid region that covers the active site) [Pseudomonas sp., Sphingopyxis sp.]; substrate binding and catalysis, enzyme modeling, overview [Pseudomonas sp., Sphingopyxis sp.]; physiological function (the enzyme is involved in degradation of polyvinyl alcohol) [Pseudomonas sp., Sphingopyxis sp.]
Variants: S172A (site-directed mutagenesis, the mutant shows 20% activity compared to the wild-type enzyme, structure comarison with the wild-type enzyme) [Pseudomonas sp.]; S172C (site-directed mutagenesis, the mutant shows less than 10% activity compared to the wild-type enzyme, structure comarison with the wild-type enzyme) [Pseudomonas sp.]
pH optimum: 8 (assay at) [Pseudomonas sp., Sphingopyxis sp.]
Temperature optimum: 37 °C (assay at) [Pseudomonas sp., Sphingopyxis sp.]
Cloning: recombinant expression of His-tagged wild-type and mutant enzymes in Escherichia coli strain BL21(DE3) [Pseudomonas sp., Sphingopyxis sp.]
Names used: OPH [Pseudomonas sp., Sphingopyxis sp.]; oxidized polyvinyl alcohol hydrolase [Pseudomonas sp., Sphingopyxis sp.]; oxidized PVA hydrolase [Pseudomonas sp., Sphingopyxis sp.]; pOPH [Pseudomonas sp., Sphingopyxis sp.]

Chen, J.; Wang, J.; Li, Y.; Wang, X.; Zhuang, T.; Zhang, Q.; Wang, W. Catalysis mechanism of oxidized polyvinyl alcohol by pseudomonas hydrolase Insights from molecular dynamics and QM/MM analysis (2019), Chem. Phys. Lett., 721, 49-56 .
Organisms: Pseudomonas sp.
Protein: pvaB (Q9LCQ7)
Substrates and products: the formation of hydrogen bonds between Gly65, Ser66, Val67 with ligand exert extremely important promotion effect on the reaction. Besides, significant electrostatic influence of Glu198 also contributes to the catalysis
Names used: OPH; oxidized polyvinyl alcohol hydrolase

Ben Halima, N. Poly(vinyl alcohol) Review of its promising applications and insights into biodegradation (2016), RSC Adv., 6, 39823-39832 .
Organisms: Sphingopyxis sp.
Protein: 113P3 Q588Z2
Names used: OPH Sphingopyxis sp. 113P3 oxidized-PVA hydrolase Sphingopyxis sp. 113P3